Type: protein
Organism: Homo sapiens

Curated causal relations that act on it:
1. RAN (GTP-binding nuclear protein Ran) up-regulates the activity of [this protein] by binding.
  Evidence (PMID 9660920; Homo sapiens): The first step in export appears to be the formation of a trimeric tRNA/[this protein]/RanGTP complex. tRNA and RanGTP bind to [this protein] in a highly cooperative manner: tRNA increases the affinity of [this protein] for RanGTP apparently 300-fold (Figure 5A); conversely, RanGTP has to increase the affinity of [this protein] for tRNA by the same factor. RanGTP appears to have at least two functions in this complex. First, it stabilizes the tRNA/[this protein] interaction (see Figure 4B). Second, [this protein] apparently has to bind RanGTP for rapid exit from the nucleus
2. NPC (complex: NUP42, NUP155, TPR, NUP214, NUP62, NUP153, RANBP2, NUP98, SEC13, NUP107, RAE1, NUP160, GLE1, NUP188, NUP54, NUP93, NUP43, NUP37, NUP35, NUP210, NUP133, AHCTF1, NUP205, SEH1L, POM121, NUP88, NDC1, NUP58, NUP85, AAAS, NUP50) up-regulates the quantity of [this protein] by relocalization.
  Evidence (PMID 9660920; Homo sapiens): [this protein] Is Predominantly Nuclear, Binds NPCs, and Shuttles Rapidly between Nucleus and Cytoplasm. RanGTP appears to have at least two functions in this complex. First, it stabilizes the tRNA/[this protein] interaction (see Figure 4B). Second, [this protein] apparently has to bind RanGTP for rapid exit from the nucleus . RanGTP causing a conformational change in [this protein], which increases the affinity for export sites at the NPC. [this protein] probably makes a direct contact to the NPC and accounts for the interactions that drive translocation of the tRNA/[this protein]/RanGTP complex out of the nucleus.

Regulated entity: XPOT
Identifier: O43592
Protein name: Exportin-T